GPR-mediated initiation of G protein signaling
A complex of LIN-5 and GPR proteins regulates G protein signaling and spindle function in C. elegans. Dayalan G. Srinivasan, et al. Genes Dev. 2003 May 15;17(10):1225-1239. PMC196055, F7

A model for GPR-mediated initiation of G protein signaling. (A) A pathway for spindle force regulation by LIN-5/GPR/Gα, which may be locally regulated by polarity genes. (B) Classical heterotrimeric G protein activation. Exchange of GDP for GTP associated with Gα is stimulated by the guanine nucleotide exchange activity of a GPCR. The heterotrimer is dissociated into two independent signaling modules, Gα·GTP and Gβγ, which are then competent to activate downstream effectors. (C) Activation of G protein signaling in the absence of a GPCR. A GoLoco/GPR motif protein, such as Pins, could compete with and dissociate Gβγ from the heterotrimer, thus initiating Gβγ signaling. It is not known if Gα·GDP/Pins is competent to signal. (D) Receptor-independent initiation of Gα·GTP signaling. The GPR-1/GPR-2 GoLoco proteins could dissociate Gβγ from the heterotrimer and allow the subsequent production of Gα·GTP through the activity of a GEF such as RIC-8. Additionally, free Gβγ could regulate its specific effectors. The signal could be attenuated by intrinsic or GAP-stimulated GTP hydrolysis, allowing for cycling activation of this pathway.

Candidate Caenorhabditis elegans genes, from OCR of the figure and alias matching: par-3, gpr-1, gpr-2, goa-1, gpa-16, lin-5, mes-1, src-1, ric-8
